MNXR136732: reaction in the MetaNetX namespace

Reaction: 6-thio-IMP (MNXM3196) = 6-Mercaptopurine ribonucleoside 5'-diphosphate (MNXM5568)
Not balanced or not checked.
EC numbers: 2.7.4.-

The same reaction in each source database:
- ModelSEED rxn11769: 6-Thioinosine 5'-monophosphate = 6-Thioinosine-5'-diphosphate
